EC 3.1.3.16: protein-serine/threonine phosphatase (BRENDA) (part 30 of 30)
Reaction: [a protein]-serine/threonine phosphate + H2O = [a protein]-serine/threonine + phosphate

Names used (continued):
- protein serine/threonine phosphatase 2A; Homo sapiens, Saccharomyces cerevisiae, Mus musculus [Anderson 2004, Koren 2004, Kray 2005, Adams 2005, Codreanu 2006, Kilili 2010]
- protein serine/threonine phosphatase 3p; Saccharomyces cerevisiae [Vazquez-Martin 2008]
- protein serine/threonine phosphatase 4; Homo sapiens [Zhang 2005b]
- protein sewrine/threonine phosphatase; Synechocystis sp. [Li 2005]
- protein-serine phosphatase; Haloferax volcanii [Oxenrider 1993]
- protein-serine/threonine phosphatase; Saccharolobus solfataricus, Pyrodictium abyssi [Leng 1995, Mai 1998]
- Prp1; Escherichia coli [Janczarek 2018]
- PrpA; Escherichia coli [Janczarek 2018]
- PrpC; Mycoplasmopsis synoviae, Bacillus subtilis, Bacillus anthracis [Janczarek 2018, Menegatti 2015]
- PrpZ; Salmonella enterica [Lai 2005]
- PS2;1 protein (plays an important role in phosphate starvation-induced processes in tomato); Solanum lycopersicum [Baldwin 2008]
- PSI2; Arabidopsis thaliana [Genoud 2008]
- PSP; Homo sapiens, Oryctolagus cuniculus, Bos taurus [Kochinyan 2007, Zhang 2013]
- PssZ; Rhizobium leguminosarum bv. viciae [Janczarek 2018]
- PSTP; Drosophila melanogaster, Mus musculus, Homo sapiens, Neurospora crassa, Lingulodinium polyedra, Mycobacterium tuberculosis, Mycolicibacterium smegmatis [Gallego 2005, Janczarek 2018, Sharma 2016, Shamma 2022]
- PstP/Ppp; Mycobacterium tuberculosis [Pullen 2004]
- PstPpp; Mycobacterium tuberculosis [Pullen 2004]
- Psy2p (regulatory subunit of Pph3p); Saccharomyces cerevisiae [Vazquez-Martin 2008]
- Psy4p (regulatory subunit of Pph3p); Saccharomyces cerevisiae [Vazquez-Martin 2008]
- Ptc1p; Schizosaccharomyces pombe [Madrid 2007]
- PTC8; Candida albicans [Fan 2009]
- PTEN; Homo sapiens [Pulido 2008]
- PTP; Homo sapiens [Pulido 2008]
- PTP-1B; Homo sapiens [Hallaway 2000]
- PTPCAAX1; Homo sapiens [Pulido 2008]
- PTPN12; Homo sapiens [Li 2018]
- Py-PP1; Pyrodictium abyssi [Mai 1998]
- Rv0018c; Mycobacterium tuberculosis [Sharma 2016]
- S/T phosphatase; Homo sapiens [Ryan 2009]
- S/T-phosphatase; Mus musculus, Rattus norvegicus [LeMaire 2017]
- Saci-PP2A; Sulfolobus acidocaldarius [Reimann 2013]
- Saci-PTP (dual specific phosphatase EC 3.1.3.16/EC 3.1.3.48); Sulfolobus acidocaldarius [Reimann 2013]
- Saci0545 (locus name, dual specific phosphatase EC 3.1.3.16/EC 3.1.3.48); Sulfolobus acidocaldarius [Reimann 2013]
- Saci0884; Sulfolobus acidocaldarius [Reimann 2013]
- SBF1; Homo sapiens [Pulido 2008]
- SCPL-1; Caenorhabditis elegans [Qadota 2008]
- SCPL-1a (isozyme); Caenorhabditis elegans [Qadota 2008]
- SCPL-1b (isozyme); Caenorhabditis elegans [Qadota 2008]
- Ser/Thr phosphatase; Rattus norvegicus, Xenopus laevis, Tulipa gesneriana, Homo sapiens, Mycoplasmopsis synoviae [El-Armouche 2006, Baek 2007, Azad 2006, Cho 2007, Menegatti 2015]
- Ser/Thr protein phosphatase; Homo sapiens, Saccharomyces cerevisiae, Streptococcus pneumoniae serotype 4 [Xie 2006, Kitatani 2007, Shim 2014, Sents 2013, Kasa 2013, Ulrych 2016]
- Ser/Thr protein phosphatase 5; Homo sapiens [Zhou 2004, Zhi 2015]
- Ser/Thr protein phosphatase type 1; Plasmodium falciparum [Hollin 2016]
- serine-threonine phosphatase; Trypanosoma brucei, Homo sapiens [Gallet 2014, Gregorio 2014]
- serine-threonine protein phosphatase; Homo sapiens [Chung 2007]
- serine/threonine (S/T) phosphatase; Homo sapiens [Ryan 2009]
- serine/threonine phosphatase; Homo sapiens, Drosophila melanogaster, Saccharomyces cerevisiae, Arabidopsis thaliana, Caenorhabditis elegans, Mus musculus, Rattus norvegicus, Debaryomyces hansenii, Mycoplasmopsis synoviae, Mycobacterium tuberculosis, Mycolicibacterium smegmatis [Inostroza 2005, Yang 2005, Cohen 2005, Vijayan 2005, Yamaguchi 2006, Hrabchak 2007, Meiselbach 2006, Foley 2007, Shah 2006, LeMaire 2017, Chawla 2017, Menegatti 2015, Heijman 2017, Shamma 2022]
- serine/threonine protein phosphatase; Xenopus laevis, Rattus norvegicus, Toxocara canis, Bos taurus, Homo sapiens, Enterococcus faecium, Leishmania major, Arabidopsis thaliana, Streptococcus pneumoniae, Streptococcus mutans, Synechocystis sp. PCC 6803, Mycobacterium tuberculosis, Mycoplasmopsis synoviae, Bacillus subtilis, Bacillus anthracis, Streptococcus agalactiae, Streptococcus pyogenes serotype M6, Staphylococcus aureus, Myxococcus xanthus, Mycoplasma pneumoniae, Mycoplasma genitalium, Listeria monocytogenes serotype 1/2a, Pseudomonas aeruginosa, Escherichia coli, Nostoc sp. PCC 7120 = FACHB-418, Rhizobium leguminosarum bv. viciae, Mycolicibacterium smegmatis, Candida albicans [Terry 2006, Jideama 2006, Ma 2014, Zhang 2013, Sacco 2014, Norris-Mullins 2014, Uhrig 2013, Janczarek 2018, Sharma 2016, Chen 2016b, Calvayrac 2018]
- serine/threonine protein phosphatase 1; Homo sapiens, Schistosoma japonicum [De Wever 2014, Peti 2013, Zhao 2018]
- serine/threonine protein phosphatase 2A; Rattus norvegicus, Ipomoea batatas [Zhang 2005a, Xu 2017]
- serine/threonine protein phosphatase 2C; Salmonella enterica [Lai 2005]
- serine/threonine protein phosphatase 4; Homo sapiens [Zhang 2005b]
- serine/threonine protein phosphatase 5; Trypanosoma brucei, Arabidopsis thaliana [Anderson 2006, Park 2012]
- serine/threonine protein phosphatase type 5; Homo sapiens [Golden 2008b]
- serine/threonine protein phosphatase type1; Rattus norvegicus [Hatori 2004]
- serine/threonine protein phosphatase type2A; Rattus norvegicus [Hatori 2004]
- serine/threonine protein phosphatase-1; Rattus norvegicus [Plummer 2005]
- serine/threonine protein phosphatase-5; Homo sapiens [Swingle 2004, Zhi 2015]
- serine/threonine protein phosphatase-like protein; Candida albicans [Fan 2009]
- serine/threonine-protein phosphatase 1; Escherichia coli [Janczarek 2018]
- serine/threonine-protein phosphatase 2A; Pyricularia oryzae [Du 2013]
- Set-binding factor 1; Homo sapiens [Pulido 2008]
- SIPP1 (a cytoplasm-shuttling regulatory subunit of protein phosphatase 1); Ebola virus sp. [Ilinykh 2014]
- Sj-pp1c-1; Schistosoma japonicum [Zhao 2018]
- Sj-pp1c-2; Schistosoma japonicum [Zhao 2018]
- Sj-pp1c-3; Schistosoma japonicum [Zhao 2018]
- slr1860; Synechocystis sp. PCC 6803 [Janczarek 2018]
- small CTD phosphatase-like-1 (the protein contains a C-terminal domain phosphatase type domain); Caenorhabditis elegans [Qadota 2008]
- SP-PTP; Streptococcus pyogenes serotype M1 [Kant 2015]
- SP-STP; Streptococcus pyogenes serotype M6 [Janczarek 2018]
- SpoIIE; Bacillus subtilis [Janczarek 2018]
- SPy_0036; Streptococcus pyogenes serotype M28 [Kant 2015]
- SPy_0039; Streptococcus pyogenes serotype M1 [Kant 2015]
- stage II sporulation protein E; Bacillus subtilis [Janczarek 2018]
- StP; Toxocara canis, Streptococcus pneumoniae, Enterococcus faecium, Streptococcus mutans, Synechocystis sp. PCC 6803, Mycobacterium tuberculosis, Mycoplasmopsis synoviae, Bacillus subtilis, Bacillus anthracis, Streptococcus agalactiae, Streptococcus pyogenes serotype M6, Staphylococcus aureus, Myxococcus xanthus, Mycoplasma pneumoniae, Mycoplasma genitalium, Listeria monocytogenes serotype 1/2a, Pseudomonas aeruginosa, Escherichia coli, Nostoc sp. PCC 7120 = FACHB-418, Rhizobium leguminosarum bv. viciae [Ma 2014, Janczarek 2018]
- Stp1; Pseudomonas aeruginosa, Streptococcus agalactiae, Staphylococcus aureus [Mukhopadhyay 1999, Janczarek 2018]
- StpA; Enterococcus faecium [Sacco 2014, Janczarek 2018]
- STPP; Homo sapiens [Gregorio 2014]
- SynPPM3; Synechocystis sp. [Li 2005]
- SynPPP1; Synechocystis sp. [Li 2005]
- Tb927.6.640 (locus name); Trypanosoma brucei brucei [Kramer 2017]
- TbALPH1; Trypanosoma brucei brucei [Kramer 2017]
- TbPP5; Trypanosoma brucei [Chaudhuri 2001]
- TEP1; Homo sapiens [Pulido 2008]
- threonine phosphatase; Schizosaccharomyces pombe [Madrid 2007]
- TK0241; Thermococcus kodakarensis [Yun 2018]
- Tpd3p (A subunit of PP2A); Saccharomyces cerevisiae [Li 2008]
- type 1 protein phosphatase; Cavia porcellus, Mus musculus, Homo sapiens, Rattus norvegicus [Nicolaou 2009b]
- type 2A protein phosphatase; Homo sapiens [Prickett 2007]
- type 2C protein phosphatase; Homo sapiens [Lu 2008]
- type-1 phosphatase; Homo sapiens [Heijman 2017]
- type-2A phosphatase; Homo sapiens [Heijman 2017]
- type-2B phosphatase; Homo sapiens [Heijman 2017]
- type-I phosphatase; Homo sapiens [Wang 2008c]
- type-II phosphatase; Homo sapiens [Wang 2008c]
- VHR; Homo sapiens [Hengge 2015]
- WbPP; Psophocarpus tetragonolobus [Ganguly 1999]
- Wdb; Drosophila melanogaster [Vereshchagina 2008]
- Widerborst (protein phosphatase PP2A-B regulatory subunit); Drosophila melanogaster [Vereshchagina 2008]
- wild-type p53-induced phosphatase; Homo sapiens [Yamaguchi 2005]
- Wip1; Homo sapiens [Cohen 2004, Yamaguchi 2005, Yamaguchi 2006]
- wound-induced protein 1; Homo sapiens [Lu 2008]
- Ydr075w; Saccharomyces cerevisiae [Vazquez-Martin 2008]
- YegK; Escherichia coli [Rajagopalan 2018]

References:
[Mukhopadhyay 1999] Mukhopadhyay, S.; Kapatral, V.; Xu, W.; Chakrabarty, A.M. Characterization of a Hankๆs type serine/threonine kinase and serine/threonine phosphoprotein phosphatase in Pseudomonas aeruginosa (1999), J. Bacteriol., 181, 6615-6622.
[Ganguly 1999] Ganguly, S.; Singh, M. Purification and characterization of a protein phosphatase from winged bean (1999), Phytochemistry, 52, 239-246.
[Chaudhuri 2001] Chaudhuri, M. Cloning and characterization of a novel serine/threonine protein phosphatase type 5 from Trypanosoma brucei (2001), Gene, 266, 1-13.
[Hallaway 2000] Hallaway, B.J.; O'Kane, D.J. Chemiluminescence assay of serum alkaline phosphatase and phosphoprotein phosphatases (2000), Methods Enzymol., 305, 391-401.
[Cohen 2004] Cohen, P.T.W Overview of protein serine/threonine phosphatases (2004), Topics in Current Genetics (Arino, J. , Alexander, D. R. Eds. ) Springer, 5, 1-20.
[Plummer 2005] Plummer, G.; Perreault, K.R.; Holmes, C.F.; Posse De Chaves, E.I. Activation of serine/threonine protein phosphatase-1 is required for ceramide-induced survival of sympathetic neurons (2005), Biochem. J., 385, 685-693.
[Yamaguchi 2005] Yamaguchi, H.; Minopoli, G.; Demidov, O.N.; Chatterjee, D.K.; Anderson, C.W.; Durell, S.R.; Appella, E. Substrate specificity of the human protein phosphatase 2Cdelta, Wip1 (2005), Biochemistry, 44, 5285-5294.
[Inostroza 2005] Inostroza, J.; Saenz, L.; Calaf, G.; Cabello, G.; Parra, E. Role of the phosphatase PP4 in the activation of JNK-1 in prostate carcinoma cell lines PC-3 and LNCaP resulting in increased AP-1 and EGR-1 activity (2005), Biol. Res., 38, 163-178.
[Zhang 2005a] Zhang, X.; Wu, J.; Lei, Y.; Fang, L.; Willis, W.D. Protein phosphatase modulates the phosphorylation of spinal cord NMDA receptors in rats following intradermal injection of capsaicin (2005), Brain Res. Mol. Brain Res., 138, 264-272.
[Gallego 2005] Gallego, M.; Virshup, D.M. Protein serine/threonine phosphatases: life, death, and sleeping (2005), Curr. Opin. Cell Biol., 17, 197-202.
[Yang 2005] Yang, J.; Roe, S.M.; Cliff, M.J.; Williams, M.A.; Ladbury, J.E.; Cohen, P.T.; Barford, D. Molecular basis for TPR domain-mediated regulation of protein phosphatase 5 (2005), EMBO J., 24, 1-10.
[Cohen 2005] Cohen, P.T.; Philp, A.; Vazquez-Martin, C. Protein phosphatase 4 - from obscurity to vital functions (2005), FEBS Lett., 579, 3278-3286.
[Zhang 2005b] Zhang, X.; Ozawa, Y.; Lee, H.; Wen, Y.D.; Tan, T.H.; Wadzinski, B.E.; Seto, E. Histone deacetylase 3 (HDAC3) activity is regulated by interaction with protein serine/threonine phosphatase 4 (2005), Genes Dev., 19, 827-839.
[Hatori 2004] Hatori, H.; Zenkoh, T.; Kobayashi, M.; Ohtsu, Y.; Shigematsu, N.; Setoi, H.; Hino, M.; Handa, H. FR225659-binding proteins: identification as serine/threonine protein phosphatase PP1 and PP2A using high-performance affinity beads (2004), J. Antibiot., 57, 456-461.
[Li 2005] Li, R.; Potters, M.B.; Shi, L.; Kennelly, P.J. The protein phosphatases of Synechocystis sp. strain PCC 6803: open reading frames sll1033 and sll1387 encode enzymes that exhibit both protein-serine and protein-tyrosine phosphatase activity in vitro (2005), J. Bacteriol., 187, 5877-5884.
[Anderson 2004] Anderson, K.A.; Noeldner, P.K.; Reece, K.; Wadzinski, B.E.; Means, A.R. Regulation and function of the calcium/calmodulin-dependent protein kinase IV/protein serine/threonine phosphatase 2A signaling complex (2004), J. Biol. Chem., 279, 31708-31716.
[Swingle 2004] Swingle, M.R.; Honkanen, R.E.; Ciszak, E.M. Structural basis for the catalytic activity of human serine/threonine protein phosphatase-5 (2004), J. Biol. Chem., 279, 33992-33999.
[Zhou 2004] Zhou, G.; Golden, T.; Aragon, I.V.; Honkanen, R.E. Ser/Thr protein phosphatase 5 inactivates hypoxia-induced activation of an apoptosis signal-regulating kinase 1/MKK-4/JNK signaling cascade (2004), J. Biol. Chem., 279, 46595-46605.
[Koren 2004] Koren, R.; Rainis, L.; Kleinberger, T. The scaffolding A/Tpd3 subunit and high phosphatase activity are dispensable for Cdc55 function in the Saccharomyces cerevisiae spindle checkpoint and in cytokinesis (2004), J. Biol. Chem., 279, 48598-48606.
[Vijayan 2005] Vijayan, K.V.; Liu, Y.; Sun, W.; Ito, M.; Bray, P.F. The Pro33 isoform of integrin beta3 enhances outside-in signaling in human platelets by regulating the activation of serine/threonine phosphatases (2005), J. Biol. Chem., 280, 21756-21762.
[Kray 2005] Kray, A.E.; Carter, R.S.; Pennington, K.N.; Gomez, R.J.; Sanders, L.E.; Llanes, J.M.; Khan, W.N.; Ballard, D.W.; Wadzinski, B.E. Positive regulation of IkappaB kinase signaling by protein serine/threonine phosphatase 2A (2005), J. Biol. Chem., 280, 35974-35982.
[Adams 2005] Adams, D.G.; Coffee, R.L., Jr.; Zhang, H.; Pelech, S.; Strack, S.; Wadzinski, B.E. Positive regulation of Raf1-MEK1/2-ERK1/2 signaling by protein serine/threonine phosphatase 2A holoenzymes (2005), J. Biol. Chem., 280, 42644-42654.
[Lai 2005] Lai, S.M.; Le Moual, H. PrpZ, a Salmonella enterica serovar typhi serine/threonine protein phosphatase 2C with dual substrate specificity (2005), Microbiology, 151, 1159-1167.
[Pullen 2004] Pullen, K.E.; Ng, H.L.; Sung, P.Y.; Good, M.C.; Smith, S.M.; Alber, T. An alternate conformation and a third metal in PstP/Ppp, the M. tuberculosis PP2C-Family Ser/Thr protein phosphatase (2004), Structure, 12, 1947-1954.
[Chung 2007] Chung, H.Y.; Cha, B.; Kim, H. Inhibition of serine-threonine protein phosphatases in monocyte chemoattractant protein-1 expression in Helicobacter pylori-stimulated gastric epithelial cells (2007), Ann. N. Y. Acad. Sci., 1095, 220-227.
[El-Armouche 2006] El-Armouche, A.; Bednorz, A.; Pamminger, T.; Ditz, D.; Didie, M.; Dobrev, D.; Eschenhagen, T. Role of calcineurin and protein phosphatase-2A in the regulation of phosphatase inhibitor-1 in cardiac myocytes (2006), Biochem. Biophys. Res. Commun., 346, 700-706.
[Codreanu 2006] Codreanu, S.G.; Adams, D.G.; Dawson, E.S.; Wadzinski, B.E.; Liebler, D.C. Inhibition of protein phosphatase 2A activity by selective electrophile alkylation damage (2006), Biochemistry, 45, 10020-10029.
[Yamaguchi 2006] Yamaguchi, H.; Durell, S.R.; Feng, H.; Bai, Y.; Anderson, C.W.; Appella, E. Development of a substrate-based cyclic phosphopeptide inhibitor of protein phosphatase 2Cdelta, Wip1 (2006), Biochemistry, 45, 13193-13202.
[Hrabchak 2007] Hrabchak, C.; Henderson, H.; Varmuza, S. A testis specific isoform of endophilin B1, endophilin B1t, interacts specifically with protein phosphatase-1c gamma2 in mouse testis and is abnormally expressed in PP1c gamma null mice (2007), Biochemistry, 46, 4635-4644.
[Xie 2006] Xie, X.J.; Xue, C.Z.; Huang, W.; Yu, D.Y.; Wei, Q. The beta12-beta13 loop is a key regulatory element for the activity and properties of the catalytic domain of protein phosphatase 1 and 2B (2006), Biol. Chem., 387, 1461-1467.
[Kochinyan 2007] Kochinyan, S.; Sun, L.; Ghosh, I.; Barshevsky, T.; Xu, J.; Xu, M.Q. Use of intein-mediated phosphoprotein arrays to study substrate specificity of protein phosphatases (2007), Biotechniques, 42, 63-69.
[Baek 2007] Baek, S.; Seeling, J.M. Identification of a novel conserved mixed-isoform B56 regulatory subunit and spatiotemporal regulation of protein phosphatase 2A during Xenopus laevis development (2007), BMC Dev. Biol., 7, 139.
[Terry 2006] Terry, M.; Walker, D.D.; Ferrari, M.B. Protein phosphatase activity is necessary for myofibrillogenesis (2006), Cell Biochem. Biophys., 45, 265-278.
[Meiselbach 2006] Meiselbach, H.; Sticht, H.; Enz, R. Structural analysis of the protein phosphatase 1 docking motif: molecular description of binding specificities identifies interacting proteins (2006), Chem. Biol., 13, 49-59.
[Jideama 2006] Jideama, N.M.; Crawford, B.H.; Hussain, A.K.; Raynor, R.L. Dephosphorylation specificities of protein phosphatase for cardiac troponin I, troponin T, and sites within troponin T (2006), Int. J. Biol. Sci., 2, 1-9.
[Azad 2006] Azad, M.A.; Sawa, Y.; Ishikawa, T.; Shibata, H. Purification and characterization of protein phosphatase 2A from petals of the tulip Tulipa gesnerina (2006), J. Biochem. Mol. Biol., 39, 671-676.
[Kitatani 2007] Kitatani, K.; Idkowiak-Baldys, J.; Hannun, Y.A. Mechanism of inhibition of sequestration of protein kinase C alpha/betaII by ceramide. Roles of ceramide-activated protein phosphatases and phosphorylation/dephosphorylation of protein kinase C alpha/betaII on threonine 638/641 (2007), J. Biol. Chem., 282, 20647-20656.
[Anderson 2006] Anderson, S.; Jones, C.; Saha, L.; Chaudhuri, M. Functional characterization of the serine/threonine protein phosphatase 5 from Trypanosoma brucei (2006), J. Parasitol., 92, 1152-1161.
[Madrid 2007] Madrid, M.; Nunez, A.; Soto, T.; Vicente-Soler, J.; Gacto, M.; Cansado, J. Stress-activated protein kinase-mediated down-regulation of the cell integrity pathway mitogen-activated protein kinase Pmk1p by protein phosphatases (2007), Mol. Biol. Cell, 18, 4405-4419.
[Prickett 2007] Prickett, T.D.; Brautigan, D.L. Cytokine activation of p38 mitogen-activated protein kinase and apoptosis is opposed by alpha-4 targeting of protein phosphatase 2A for site-specific dephosphorylation of MEK3 (2007), Mol. Cell. Biol., 27, 4217-4227.
[Cho 2007] Cho, U.S.; Xu, W. Crystal structure of a protein phosphatase 2A heterotrimeric holoenzyme (2007), Nature, 445, 53-57.
[Foley 2007] Foley, T.D.; Petro, L.A.; Stredny, C.M.; Coppa, T.M. Oxidative inhibition of protein phosphatase 2A activity: role of catalytic subunit disulfides (2007), Neurochem. Res., 32, 1957-1964.
[Shah 2006] Shah, B.H.; Catt, K.J. Protein phosphatase 5 as a negative key regulator of Raf-1 activation (2006), Trends Endocrinol. Metab., 17, 382-384.
[Golden 2008b] Golden, T.; Swingle, M.; Honkanen, R.E. The role of serine/threonine protein phosphatase type 5 (PP5) in the regulation of stress-induced signaling networks and cancer (2008), Cancer Metastasis Rev., 27, 169-178.
[Lu 2008] Lu, G.; Wang, Y. Functional diversity of mammalian type 2C protein phosphatase isoforms: new tales from an old family (2008), Clin. Exp. Pharmacol. Physiol., 35, 107-112.
[Vazquez-Martin 2008] Vazquez-Martin, C.; Rouse, J.; Cohen, P.T. Characterization of the role of a trimeric protein phosphatase complex in recovery from cisplatin-induced versus noncrosslinking DNA damage (2008), FEBS J., 275, 4211-4221.
[Pulido 2008] Pulido, R.; Hooft van Huijsduijnen, R. Protein tyrosine phosphatases: dual-specificity phosphatases in health and disease (2008), FEBS J., 275, 848-866.
[Fan 2009] Fan, J.; Wu, M.; Jiang, L.; Shen, S.H. A serine/threonine protein phosphatase-like protein, CaPTC8, from Candida albicans defines a new PPM subfamily (2009), Gene, 430, 64-76.
[Vereshchagina 2008] Vereshchagina, N.; Ramel, M.C.; Bitoun, E.; Wilson, C. The protein phosphatase PP2A-B subunit Widerborst is a negative regulator of cytoplasmic activated Akt and lipid metabolism in Drosophila (2008), J. Cell Sci., 121, 3383-3392.
[Li 2008] Li, Y.; Wei, H.; Hsieh, T.C.; Pallas, D.C. Cdc55p-mediated E4orf4 growth inhibition in Saccharomyces cerevisiae is mediated only in part via the catalytic subunit of protein phosphatase 2A (2008), J. Virol., 82, 3612-3623.
[Qadota 2008] Qadota, H.; McGaha, L.A.; Mercer, K.B.; Stark, T.J.; Ferrara, T.M.; Benian, G.M. A novel protein phosphatase is a binding partner for the protein kinase domains of UNC-89 (obscurin) in Caenorhabditis elegans (2008), Mol. Biol. Cell, 19, 2424-2432.
[Baldwin 2008] Baldwin, J.C.; Karthikeyan, A.S.; Cao, A.; Raghothama, K.G. Biochemical and molecular analysis of LePS2;1: a phosphate starvation induced protein phosphatase gene from tomato (2008), Planta, 228, 273-280.
[Genoud 2008] Genoud, T.; Santa Cruz, M.T.; Kulisic, T.; Sparla, F.; Fankhauser, C.; Metraux, J.P. The protein phosphatase 7 regulates phytochrome signaling in Arabidopsis (2008), PLoS ONE, 3, e2699.
[Wang 2008c] Wang, B.; Zhang, P.; Wei, Q. Recent progress on the structure of Ser/Thr protein phosphatases (2008), Sci. China C Life Sci., 51, 487-494.
[Ryan 2009] Ryan, K.; Khleborodova, A.; Pan, J.; Ryan, X.P. Small molecule activators of pre-mRNA 3 cleavage (2009), RNA, 15, 483-492.
[Kilili 2010] Kilili, G.K.; Kyriakis, J.M. Mammalian Ste20-like kinase (Mst2) indirectly supports Raf-1/ERK pathway activity via maintenance of protein phosphatase-2A catalytic subunit levels and consequent suppression of inhibitory Raf-1 phosphorylation (2010), J. Biol. Chem., 285, 15076-15087.
[Nicolaou 2009b] Nicolaou, P.; Hajjar, R.J.; Kranias, E.G. Role of protein phosphatase-1 inhibitor-1 in cardiac physiology and pathophysiology (2009), J. Mol. Cell. Cardiol., 47, 365-371.
[Oxenrider 1993] Oxenrider, K.A.; Kennelly, P.J. A protein-serine phosphatase from the halophilic archaeon Haloferax volcanii (1993), Biochem. Biophys. Res. Commun., 194, 1330-1335.
[Leng 1995] Leng, J.; Cameron, A.J.; Buckel, S.; Kennelly, P.J. Isolation and cloning of a protein-serine/threonine phosphatase from an archaeon (1995), J. Bacteriol., 177, 6510-6517.
[Reimann 2013] Reimann, J.; Esser, D.; Orell, A.; Amman, F.; Pham, T.K.; Noirel, J.; Lindas A.C.; Bernander, R.; Wright, P.C.; Siebers, B.; Albers, S.V. Archaeal signal transduction: impact of protein phosphatase deletions on cell size, motility, and energy metabolism in Sulfolobus acidocaldarius (2013), Mol. Cell. Proteomics, 12, 3908-3923.
[Mai 1998] Mai, B.; Frey, G.; Swanson, R.V.; Mathur, E.J.; Stetter, K.O. Molecular cloning and functional expression of a protein-serine/threonine phosphatase from the hyperthermophilic archaeon Pyrodictium abyssi TAG11 (1998), J. Bacteriol., 180, 4030-4035.
[Shim 2014] Shim, E.; Park, S.H. Identification of a novel Ser/Thr protein phosphatase Ppq1 as a negative regulator of mating MAP kinase pathway in Saccharomyces cerevisiae (2014), Biochem. Biophys. Res. Commun., 443, 252-258.
[De Wever 2014] De Wever, V.; Nasa, I.; Chamousset, D.; Lloyd, D.; Nimick, M.; Xu, H.; Trinkle-Mulcahy, L.; Moorhead, G.B. The human mitotic kinesin KIF18A binds protein phosphatase 1 (PP1) through a highly conserved docking motif (2014), Biochem. Biophys. Res. Commun., 453, 432-437.
[Du 2013] Du, Y.; Shi, Y.; Yang, J.; Chen, X.; Xue, M.; Zhou, W.; Peng, Y.L. A serine/threonine-protein phosphatase PP2A catalytic subunit is essential for asexual development and plant infection in Magnaporthe oryzae (2013), Curr. Genet., 59, 33-41.
[Ma 2014] Ma, G.X.; Zhou, R.Q.; Hu, S.J.; Huang, H.C.; Zhu, T.; Xia, Q.Y. Molecular characterization and functional analysis of serine/threonine protein phosphatase of Toxocara canis (2014), Exp. Parasitol., 141, 55-61.
[Zhang 2013] Zhang, M.; Yogesha, S.D.; Mayfield, J.E.; Gill, G.N.; Zhang, Y. Viewing serine/threonine protein phosphatases through the eyes of drug designers (2013), FEBS J., 280, 4739-4760.
[Peti 2013] Peti, W.; Nairn, A.C.; Page, R. Structural basis for protein phosphatase 1 regulation and specificity (2013), FEBS J., 280, 596-611.
[Sents 2013] Sents, W.; Ivanova, E.; Lambrecht, C.; Haesen, D.; Janssens, V. The biogenesis of active protein phosphatase 2A holoenzymes: a tightly regulated process creating phosphatase specificity (2013), FEBS J., 280, 644-661.
[Ilinykh 2014] Ilinykh, P.A.; Tigabu, B.; Ivanov, A.; Ammosova, T.; Obukhov, Y.; Garron, T.; Kumari, N.; Kovalskyy, D.; Platonov, M.O.; Naumchik, V.S.; Freiberg, A.N.; Nekhai, S.; Bukreyev, A. Role of protein phosphatase 1 in dephosphorylation of Ebola virus VP30 protein and its targeting for the inhibition of viral transcription (2014), J. Biol. Chem., 289, 22723-22738.
[Sacco 2014] Sacco, E.; Cortes, M.; Josseaume, N.; Rice, L.B.; Mainardi, J.L.; Arthur, M. Serine/threonine protein phosphatase-mediated control of the peptidoglycan cross-linking L,D-transpeptidase pathway in Enterococcus faecium (2014), MBio, 5, e01446-14.
[Kasa 2013] Kasa, A.; Czikora, I.; Verin, A.D.; Gergely, P.; Csortos, C. Protein phosphatase 2A activity is required for functional adherent junctions in endothelial cells (2013), Microvasc. Res., 89, 86-94.
[Gallet 2014] Gallet, C.; Demonchy, R.; Koppel, C.; Grellier, P.; Kohl, L. A Protein Phosphatase 1 involved in correct nucleus positioning in trypanosomes (2014), Mol. Biochem. Parasitol., 192, 49-54.
[Norris-Mullins 2014] Norris-Mullins, B.; Vacchina, P.; Morales, M.A. Catalytic activity of a novel serine/threonine protein phosphatase PP5 from Leishmania major (2014), Parasite, 21, 25.
[Park 2012] Park, J.H.; Kim, W.Y.; Chae, H.B.; Kim, M.G.; Lee, S.Y. Serine/threonine protein phosphatase 5 (PP5) interacts with substrate under heat stress conditions and forms protein complex in Arabidopsis (2012), Plant Signal. Behav., 7, 535-538.
[Gregorio 2014] Gregorio, L.K.; Esteves, S.L.; Fardilha, M. Protein phosphatase 1 catalytic isoforms: specificity toward interacting proteins (2014), Transl. Res., 164, 366-391.
[Uhrig 2013] Uhrig, R.G.; Labandera, A.M.; Moorhead, G.B. Arabidopsis PPP family of serine/threonine protein phosphatases: many targets but few engines (2013), Trends Plant Sci., 18, 505-513.
[LeMaire 2017] LeMaire, S.; Raghuram, V.; Grady, C.R.; Pickering, C.M.; Chou, C.-L.; Umejiego, E.N.; Knepper, M.A. Serine/threonine phosphatases and aquaporin-2 regulation in renal collecting duct (2017), Am. J. Physiol. Renal. Physiol., 312, F84-F95 .
[Hengge 2015] Hengge, A.C. Kinetic isotope effects in the characterization of catalysis by protein tyrosine phosphatases (2015), Biochim. Biophys. Acta, 1854, 1768-1775 .
[Hollin 2016] Hollin, T.; De Witte, C.; Lenne, A.; Pierrot, C.; Khalife, J. Analysis of the interactome of the Ser/Thr protein phosphatase type 1 in Plasmodium falciparum (2016), BMC Genomics, 17, 246 .
[Ulrych 2016] Ulrych, A.; Holeckova, N.; Goldova, J.; Doubravova, L.; Benada, O.; Kofronova, O.; Halada, P.; Branny, P. Characterization of pneumococcal Ser/Thr protein phosphatase phpP mutant and identification of a novel PhpP substrate, putative RNA binding protein Jag (2016), BMC Microbiol., 16, 247 .
[Zhi 2015] Zhi, X.; Zhang, H.; He, C.; Wei, Y.; Bian, L.; Li, G. Serine/threonine protein phosphatase-5 accelerates cell growth and migration in human glioma (2015), Cell. Mol. Neurobiol., 35, 669-677 .
[Zhao 2018] Zhao, L.; Lu, Z.; He, X.; Mughal, M.; Fang, R.; Zhou, Y.; Zhao, J.; Gasser, R.; Grevelding, C.; Ye, Q.; Hu, M. Serine/threonine protein phosphatase 1 (PP1) controls growth and reproduction in Schistosoma japonicum (2018), FASEB J., 32, 6626-6642 .
[Li 2018] Li, H.; Yang, D.; Ning, S.; Xu, Y.; Yang, F.; Yin, R.; Feng, T.; Han, S.; Guo, L.; Zhang, P.; Qu, W.; Guo, R.; Song, C.; Xiao, P.; Zhou, C.; Xu, Z.; Sun, J.P.; Yu, X. Switching of the substrate specificity of protein tyrosine phosphatase N12 by cyclin-dependent kinase 2 phosphorylation orchestrating 2 oncogenic pathways (2018), FASEB J., 32, 73-82 .
[Chawla 2017] Chawla, S.; Kundu, D.; Randhawa, A.; Mondal, A.K. The serine/threonine phosphatase DhSIT4 modulates cell cycle, salt tolerance and cell wall integrity in halo tolerant yeast Debaryomyces hansenii (2017), Gene, 606, 1-9 .
[Janczarek 2018] Janczarek, M.; Vinardell, J.M.; Lipa, P.; Karas, M. Hanks-type Serine/threonine protein kinases and phosphatases in bacteria roles in signaling and adaptation to various environments (2018), Int. J. Mol. Sci., 19, 2872-2901 .
[Rajagopalan 2018] Rajagopalan, K.; Dworkin, J. Identification and biochemical characterization of a novel protein phosphatase 2C-like Ser/Thr phosphatase in Escherichia coli (2018), J. Bacteriol., 200, e00225-18 .
[Sharma 2016] Sharma, A.K.; Arora, D.; Singh, L.K.; Gangwal, A.; Sajid, A.; Molle, V.; Singh, Y.; Nandicoori, V.K. Serine/threonine protein phosphatase PstP of Mycobacterium tuberculosis is necessary for accurate cell division and survival of pathogen (2016), J. Biol. Chem., 291, 24215-24230 .
[Menegatti 2015] Menegatti, A.C.O.; Vernal, J.; Terenzi, H. The unique serine/threonine phosphatase from the minimal bacterium Mycoplasma synoviae biochemical characterization and metal dependence (2015), J. Biol. Inorg. Chem., 20, 61-75 .
[Heijman 2017] Heijman, J.; Ghezelbash, S.; Wehrens, X.H.T.; Dobrev, D. Serine/threonine phosphatases in atrial fibrillation (2017), J. Mol. Cell. Cardiol., 103, 110-120 .
[Chen 2016b] Chen, E.; Choy, M.S.; Petrenyi, K.; Konya, Z.; Erdoedi, F.; Dombradi, V.; Peti, W.; Page, R. Molecular insights into the fungus-specific serine/threonine protein phosphatase Z1 in Candida albicans (2016), mBio, 7, e00872-16 .
[Kant 2015] Kant, S.; Agarwal, S.; Pancholi, P.; Pancholi, V. The Streptococcus pyogenes orphan protein tyrosine phosphatase, SP-PTP, possesses dual specificity and essential virulence regulatory functions (2015), Mol. Microbiol., 97, 515-540 .
[Yun 2018] Yun, H.Y.; Lee, J.; Kim, H.; Ryu, H.; Shin, H.C.; Oh, B.H.; Ku, B.; Kim, S.J. Structural study reveals the temperature-dependent conformational flexibility of Tk-PTP, a protein tyrosine phosphatase from Thermococcus kodakaraensis KOD1 (2018), PLoS ONE, 13, e0197635 .
[Calvayrac 2018] Calvayrac, O.; Pradines, A.; Favre, G. RHOB expression controls the activity of serine/threonine protein phosphatase PP2A to modulate mesenchymal phenotype and invasion in non-small cell lung cancers (2018), Small GTPases, 9, 339-344 .
[Xu 2017] Xu, P.; Yong, B.; Shao, H.; Shen, J.; He, B.; Ma, Q.; Yuan, X.; Wang, Y. Cloning and characterization of a serine/threonine protein phosphatase 2A-encoding gene IbPP2A1 from Ipomoea batatas (L.) lam (2017), Turk. J. Biol., 41, 148-157 .
[Kramer 2017] Kramer, S. The ApaH-like phosphatase TbALPH1 is the major mRNA decapping enzyme of trypanosomes (2017), PLoS Pathog., 13, e1006456 .
[Shamma 2022] Shamma, F.; Rego, E.H.; Boutte, C.C. Mycobacterial serine/threonine phosphatase PstP is phosphoregulated and localized to mediate control of cell wall metabolism (2022), Mol. Microbiol., 118, 47-60.